Organism: Klebsiella pneumoniae subsp. pneumoniae MGH 78578
Source: RegPrecise 3
Regulator type: Transcription factor
Regulation mode: activator (repressor)
Size: 51 genes in 22 operons
Method: comparative genomics reconstruction; positions are relative to the first gene's start codon

Regulated operons:
Operon pckA
  Site: GTTGAATCGATTTTCC at -286 (score 4.5)
  pckA (KPN_03773): Phosphoenolpyruvate carboxykinase [ATP] (EC 4.1.1.49)
Operon fruB-fruK-fruA
  Site: GCTGAAACGATTCAAT at -35 (score 5.3)
  fruB (KPN_02600): Fructose-specific phosphocarrier protein HPr (EC 2.7.1.69) / PTS system, fructose-specific IIA component (EC 2.7.1.69)
  fruK (KPN_02599): 1-phosphofructokinase (EC 2.7.1.56)
  fruA (KPN_02598): PTS system, fructose-specific IIB component (EC 2.7.1.69) / PTS system, fructose-specific IIC component (EC 2.7.1.69)
Operon pfkA
  Site: CCTGAATCAATTCAGC at -119 (score 5.1)
  pfkA (KPN_04223): 6-phosphofructokinase (EC 2.7.1.11)
Operon pykF
  Site: CTTGAATGGTTTCAGC at -221 (score 4.9)
  pykF (KPN_02133): Pyruvate kinase (EC 2.7.1.40)
Operon ppsA
  Site: GCTTGAACGATTCACC at -108 (score 4.6)
  ppsA (KPN_02160): Phosphoenolpyruvate synthase (EC 2.7.9.2)
Operon glk
  Site: GCTGAAACGATAAAGT at -193 (score 4.9)
  glk (KPN_02738): Glucokinase (EC 2.7.1.2)
Operon nirB-nirD-cysG
  Site: GCTGAATCGTTAAGGT at -47 (score 4.6)
  nirB (KPN_03752): Nitrite reductase [NAD(P)H] large subunit (EC 1.7.1.4)
  nirD (KPN_03753): Nitrite reductase [NAD(P)H] small subunit (EC 1.7.1.4)
  cysG (KPN_03754): Siroheme synthase / Precorrin-2 oxidase (EC 1.3.1.76) / Sirohydrochlorin ferrochelatase (EC 4.99.1.4) / Uroporphyrinogen-III methyltransferase (EC 2.1.1.107)
Operon manX-manY-manZ
  Site: ACTGAATCGATTTTGT at -81 (score 4.5)
  manX (KPN_02333): PTS system, mannose-specific IIA component (EC 2.7.1.69) / PTS system, mannose-specific IIB component (EC 2.7.1.69)
  manY (KPN_02334): PTS system, mannose-specific IIC component (EC 2.7.1.69)
  manZ (KPN_02335): PTS system, mannose-specific IID component (EC 2.7.1.69)
Operon epd-pgk-fbaA
  Site: GCTGAAGCGTTTCAGT at -137 (score 5.4)
  epd (KPN_03356): D-erythrose-4-phosphate dehydrogenase (EC 1.2.1.72)
  pgk (KPN_03355): Phosphoglycerate kinase (EC 2.7.2.3)
  fbaA (KPN_03354): Fructose-bisphosphate aldolase class II (EC 4.1.2.13)
Operon ptsH-ptsI-crr
  Site: GCTGAATCGATTTTAT at -216 (score 4.7)
  ptsH (KPN_02762): PTS family, Hpr protein, phosphohistidinoprotein-hexose phosphotransferase
  ptsI (KPN_02763): Phosphoenolpyruvate-protein phosphotransferase of PTS system (EC 2.7.3.9)
  crr (KPN_02764): PTS system, glucose-specific IIA component (EC 2.7.1.69)
Operon mtlA-mtlD-mtlR
  Site: AGCTAAACGATTCAGT at -125 (score 3.7)
  mtlA (KPN_03942): mannitol-specific PTS system, IIABC components
  mtlD (KPN_03943): mannitol-1-phosphate 5-dehydrogenase
  mtlR (KPN_03944): Mannitol operon repressor
Operon crp
  Site: GCTGAAGCGAGACACC at -224 (score 4.3)
  crp (KPN_03743): Catabolite gene activator (cAMP receptor protein), CRP family
Operon aroP
  Site: TCTGAACCGATTCAAC at -408 (score 4.4)
  aroP (KPN_00116): Aromatic amino acid transport protein AroP
Operon ppc
  Site: GCTGAAGCGATTTCGC at -109 (score 4.4)
  ppc (KPN_04245): Phosphoenolpyruvate carboxylase (EC 4.1.1.31)
Operon aceB-aceA-aceK
  Site: CCTAAAGCGTTTCAGC at -242 (score 4.8)
  aceB (KPN_04395): Malate synthase (EC 2.3.3.9)
  aceA (KPN_04396): Isocitrate lyase (EC 4.1.3.1)
  aceK (KPN_04397): Isocitrate dehydrogenase phosphatase (EC 2.7.11.5)/kinase (EC 3.1.3.-)
Operon adhE
  Site: GCTGAAAGGTATCAGC at -260 (score 4.5)
  adhE (KPN_02199): Alcohol dehydrogenase (EC 1.1.1.1); Acetaldehyde dehydrogenase (EC 1.2.1.10)
Operon fbp
  Site: GCTGGCGCGATTCACC at -91 (score 4.3)
  fbp (KPN_04626): Fructose-1,6-bisphosphatase, type I (EC 3.1.3.11)
Operon nuoA-nuoB-nuoD-nuoE-nuoF-nuoG-nuoH-nuoI-nuoJ-nuoK-nuoL-nuoM-nuoN
  Site: aCgGAcaCGATTCAaC at -375 (score 3.6)
  nuoA (KPN_02678): NADH dehydrogenase I chain A
  nuoB (KPN_02677): NADH dehydrogenase I chain B
  nuoD (KPN_02676): NADH dehydrogenase I chain C,D
  nuoE (KPN_02675): NADH dehydrogenase I chain E
  nuoF (KPN_02674): NADH dehydrogenase I chain F
  nuoG (KPN_02673): NADH dehydrogenase I chain G
  nuoH (KPN_02672): NADH dehydrogenase I chain H
  nuoI (KPN_02671): NADH dehydrogenase I chain I
  nuoJ (KPN_02670): NADH dehydrogenase I chain J
  nuoK (KPN_02669): NADH dehydrogenase I chain K
  nuoL (KPN_02668): NADH dehydrogenase I chain L
  nuoM (KPN_02667): NADH dehydrogenase I chain M
  nuoN (KPN_02666): NADH dehydrogenase I chain N
Operon tpiA
  Site: ATTGAACCGATTAAGC at -181 (score 4.2)
  tpiA (KPN_04005): Triosephosphate isomerase (EC 5.3.1.1)
Operon pdhR-aceE-aceF
  Site: GTTGAATCGGTTCAGA at -251 (score 4.5)
  pdhR (KPN_00117): Transcriptional repressor for pyruvate dehydrogenase, GntR family
  aceE (KPN_00118): Pyruvate dehydrogenase E1 component (EC 1.2.4.1)
  aceF (KPN_00119): Dihydrolipoamide acetyltransferase component of pyruvate dehydrogenase complex (EC 2.3.1.12)
Operon gapA-yeaD
  Site: ATTGACACGATTCCGC at -87 (score 3.7)
  gapA (KPN_01197): NAD-dependent glyceraldehyde-3-phosphate dehydrogenase (EC 1.2.1.12)
  yeaD (KPN_01196): Aldose 1-epimerase family protein YeaD
Operon gpmM
  Site: ATTTAAACGATTCAGC at -86 (score 4.6)
  gpmM (KPN_03956): 2,3-bisphosphoglycerate-independent phosphoglycerate mutase (EC 5.4.2.1)

Regulon: FruR regulon
Biological process: Central carbohydrate metabolism
Effector: Fructose-1-phosphate; Fructose-1,6-diphosphate
Regulator family: LacI
Regulator locus tag: KPN_00084
Regulog: FruR - Enterobacteriales
